RHEA:35411: anthocyanidin 3-O-glucoside 6''-O-acyltransferase

Enzyme classification: EC 2.3.1.215, anthocyanidin 3-O-glucoside 6''-O-acyltransferase
Equation: an anthocyanidin 3-O-beta-D-glucoside + (E)-4-coumaroyl-CoA = an anthocyanidin 3-O-[6-O-(4-hydroxycinnamoyl)-beta-D-glucoside] + CoA + H(+)
Left side:
- an anthocyanidin 3-O-beta-D-glucoside [anthocyanidin 3-O-β-D-glucoside]: CHEBI:16307; formula C21H19O10R2, charge 1; SMILES *c1cc(-c2[o+]c3cc(O)cc(O)c3cc2O[C@@H]2O[C@H](CO)[C@@H](O)[C@H](O)[C@H]2O)cc([1*])c1O
- (E)-4-coumaroyl-CoA [trans-4-coumaroyl-CoA(4−)]: CHEBI:85008; formula C30H38N7O18P3S, charge -4; SMILES CC(C)(COP(=O)([O-])OP(=O)([O-])OC[C@H]1O[C@@H](n2cnc3c(N)ncnc32)[C@H](O)[C@@H]1OP(=O)([O-])[O-])[C@@H](O)C(=O)NCCC(=O)NCCSC(=O)/C=C/c1ccc(O)cc1
Right side:
- an anthocyanidin 3-O-[6-O-(4-hydroxycinnamoyl)-beta-D-glucoside] [anthocyanidin 3-O-[6-O-(4-hydroxycinnamoyl)-β-D-glucoside]]: CHEBI:71505; formula C30H24O12R2, charge 0; SMILES *c1cc(-c2[o+]c3cc(O)cc([O-])c3cc2O[C@@H]2O[C@H](COC(=O)C=Cc3ccc(O)cc3)[C@@H](O)[C@H](O)[C@H]2O)cc(*)c1O
- CoA [coenzyme A(4−)]: CHEBI:57287; formula C21H32N7O16P3S, charge -4; SMILES CC(C)(COP(=O)([O-])OP(=O)([O-])OC[C@H]1O[C@@H](n2cnc3c(N)ncnc32)[C@H](O)[C@@H]1OP(=O)([O-])[O-])[C@@H](O)C(=O)NCCC(=O)NCCS
- H(+) [hydron]: CHEBI:15378; formula H, charge 1; SMILES [H+]
Reaction SMILES (left to right): *C1=C(O)C([1*])=CC(C2=[O+]/C3=CC(O)=CC(O)=C3/C=C\2O[C@@H]2O[C@H](CO)[C@@H](O)[C@H](O)[C@H]2O)=C1.CC(C)(COP(=O)([O-])OP(=O)([O-])OC[C@H]1O[C@@H](N2C=NC3=C2N=CN=C3N)[C@H](O)[C@@H]1OP(=O)([O-])[O-])[C@@H](O)C(=O)NCCC(=O)NCCSC(=O)/C=C/C1=CC=C(O)C=C1>>*C1=CC(C2=[O+]/C3=C(\C=C/2O[C@@H]2O[C@H](COC(=O)C=CC4=CC=C(O)C=C4)[C@@H](O)[C@H](O)[C@H]2O)C([O-])=CC(O)=C3)=CC(*)=C1O.CC(C)(COP(=O)([O-])OP(=O)([O-])OC[C@H]1O[C@@H](N2C=NC3=C2N=CN=C3N)[C@H](O)[C@@H]1OP(=O)([O-])[O-])[C@@H](O)C(=O)NCCC(=O)NCCS.[H+]
Status: approved, chemically balanced.
Gene Ontology function: GO:0102453 anthocyanidin 3-O-glucoside 6''-O-acyltransferase activity
Cross-references: KEGG R10237; MetaCyc RXN-13959
Comment: Published in: "Purification and characterization of anthocyanin 3-aromatic acyltransferase from Perilla frutescens."Fujiwara, H., Tanaka, Y., Fukui, Y., Ashikari, T., Yamaguchi, M. and Kusumi, T. Plant Sci. 137, 87-94 (1998).

Enzymes curated in Swiss-Prot (1 proteins, 1 organisms):
- Perilla frutescens (Beefsteak mint) (Perilla ocymoides): Anthocyanidin 3-O-glucoside 6''-O-acyltransferase (Q9MBC1; experimental; PMID:10845463)

Literature: PMID:10845463
